Saturated dicarboxylic acids
============================

SwissLipids class SLM:000508855.
Parent class: Dicarboxylates; Dicarboxylic acids and derivatives
Formula: C2O4R
SMILES: [O-]C(*C([O-])=O)=O
ChEBI: CHEBI:133291
Lipid structures in the class: 16